Anaplerotic Reactions in Homo sapiens
Subsystem of Cardiac mitochondrion model, a genome-scale metabolic model of Homo sapiens. It holds 1 reaction.
The model file names no subsystems; reactions are grouped by the subsystem or pathway that their identifiers have in BiGG, VMH, KEGG or MetaCyc, so a group may be only a fragment of its pathway.

1. Inorganic diphosphatase (PPA), EC 3.6.1.1
   H2O + Diphosphate → H+ + 2 Phosphate  (cytosol)